Organism: Homo sapiens
Source: CORUM
Cell line: HCT-8 colorectal cancer cells
Purification: coimmunoprecipitation; pull down
Reference: PMID 34362424

Subunits (3):
- MDM2 (MDM2 proto-oncogene): E3 ubiquitin-protein ligase Mdm2
- RSL1D1 (ribosomal L1 domain containing 1): Ribosomal L1 domain-containing protein 1
- TP53 (tumor protein p53): Cellular tumor antigen p53

Complex: MDM2-RSL1D1-TP53 complex
RSL1D1 directly interacted with and recruited p53 to HDM2 to form a ternary RSL1D1/HDM2/p53 protein complex and thereby enhanced p53 ubiquitination and degradation, leading to a decrease in the protein level of p53 (PMID:34362424).
Synonyms: HDM2-RSL1D1-p53 complex
Functions: negative regulation of cell population proliferation
